MKLN1 (muskelin 1, intracellular mediator containing kelch motifs)
Signalling relations curated in SPIKE. Organism: Homo sapiens.

- Interacts with: MYC (IP) [PMID 17353931]; RNPS1 (Y2H) [PMID 17145710, 17353931]